Caption: Fentanyl’s metabolic pathway in humans. Ninety-nine percent of the metabolized fentanyl is converted into norfentanyl. The remaining 1% is converted to despropionyl fentanyl and hydroxyfentanyl.
Paper: Selected Political Criminal Poisonings in the Years 1978–2020: Detection and Treatment. Zuzanna Brunka, et al. Toxics. 2022 Aug;10(8):468. PMC9413450, F1
Pathway figure: Selected Political Criminal Poisonings in the Years 1978–2020: Detection and Treatment
